# Cd52
Organism: Mus musculus
Protein name: CAMPATH-1 antigen

Receptors in cell-cell communication lists:
Siglecg (Sialic acid-binding Ig-like lectin 10): listed by CellChatDB v2, ConnectomeDB2025; CD52 signalling; cell-cell contact; inferred from the human pair; PMID 23685786, 29997173